HMG domain-containing protein 4
KEGG ortholog K11298
Symbol: HMGXB4, HMG2L1

Functional classification
- KEGG Orthology (KO) > Brite Hierarchies > Protein families: genetic information processing > Chromosome and associated proteins
- Chromosome and associated proteins > Eukaryotic type > Nucleosome assembly factors > HMG (high mobility group) proteins

Genes in model organisms
- Homo sapiens (human): HMGXB4
- Mus musculus (house mouse): Hmgxb4
- Drosophila melanogaster (fruit fly): CG4617
- Rattus norvegicus (rat): Hmgxb4
- Danio rerio (zebrafish): hmgxb4a

References
- Yamada M et al. Negative regulation of Wnt signalling by HMG2L1, a novel NLK-binding protein. Genes Cells 8:677-84 (2003) PMID:12875653
